Pathway: L-proline biosynthesis
Organism: Streptomyces avermitilis (strain ATCC 31267 / DSM 46492 / JCM 5070 / NBRC 14893 / NCIMB 12804 / NRRL 8165 / MA-4680)

Class: Amino-acid biosynthesis

Sub-pathway: L-glutamate 5-semialdehyde from L-glutamate
Step 1 of 2: Glutamate 5-kinase, gene proB (SAV_5471), UniProt Q82C83, EC 2.7.2.11
  L-glutamate + ATP = L-glutamyl 5-phosphate + ADP [RHEA:14877]
  Location: Cytoplasm
  Evidence for the pathway: by sequence model
Step 2 of 2: Gamma-glutamyl phosphate reductase, gene proA (SAV_5473), UniProt Q82C81, EC 1.2.1.41
  L-glutamate 5-semialdehyde + phosphate + NADP(+) = L-glutamyl 5-phosphate + NADPH + H(+) [RHEA:19541]
  Location: Cytoplasm
  Function: Catalyzes the NADPH-dependent reduction of L-glutamate 5-phosphate into L-glutamate 5-semialdehyde and phosphate. The product spontaneously undergoes cyclization to form 1-pyrroline-5-carboxylate.
  Evidence for the pathway: by sequence model
